Pentose phosphate pathway in Rhodobacter capsulatus (strain ATCC BAA-309 / NBRC 16581 / SB1003)

Class: Carbohydrate degradation

Member: Transketolase, gene tktA (RCAP_rcc02146), UniProt D5AV94, EC 2.2.1.1
  D-sedoheptulose 7-phosphate + D-glyceraldehyde 3-phosphate = aldehydo-D-ribose 5-phosphate + D-xylulose 5-phosphate [RHEA:10508]
  Cofactors: Mg(2+), Ca(2+), Mn(2+), Co(2+), thiamine diphosphate
  Function: Catalyzes the transfer of a two-carbon ketol group from a ketose donor to an aldose acceptor, via a covalent intermediate with the cofactor thiamine pyrophosphate (By similarity). Thus, catalyzes the reversible transfer of a two-carbon ketol group from sedoheptulose-7-phosphate to glyceraldehyde-3-phosphate, producing xylulose-5-phosphate and ribose-5-phosphate (By similarity).
  Evidence for the pathway: curator inference
